Mta2 (metastasis-associated gene family, member 2)
Mus musculus, TRRUST v2

Content: regulatory links found by sentence-based text mining and checked by hand

Repressed targets (1):
- Fshr (follicle stimulating hormone receptor): PMID 23086931
